hydrogencarbonate (Homo sapiens): relations recorded in HumanCyc
These relations were computed from reaction records, so a cited paper may support only one of the underlying steps.

hydrogencarbonate is produced from carbonic acid.
hydrogencarbonate is used to produce carbon dioxide [PMID 120192, 234739, 1311094, 1554744, 2111324, 2169869 and 48 more]; carbonate; carboxyphosphate(2-); malonyl-CoA(5-) [PMID 7732023, 9099716, 10677481, 16854592, 17223360, 18455495 and 5 more]; water [PMID 120192, 234739, 1311094, 1554744, 2111324, 2169869 and 48 more].
hydrogencarbonate reacts with acetyl-CoA(4-) [PMID 7732023, 9099716, 10677481, 16854592, 17223360, 18455495 and 5 more]; ammonia.